Top 10 genes and associated critical phenotypes network
Unraveling the Role of RSPRY1 in TGF-β Pathway Dysregulation: Insights into the Pathogenesis of Spondyloepimetaphyseal Dysplasia. Gozde Imren, et al. Int J Mol Sci. 2025 Feb;26(3). PMC11817781, F4

The top 10 genes and associated critical phenotypes network. This network visualization highlights the interactions between the top 10 genes with the highest association density and their linked phenotypic organ systems derived from analyzing RSPRY1-associated DEGs. Blue nodes represent the top 10 genes, including such key genes as SMAD3, COL1A1, and TRPV4, which are strongly associated with the TGF-β signaling pathway and ECM regulation. Orange nodes represent the phenotypic organ systems, including such critical features as eye, neck, short stature, and neurological phenotypes. Edges (lines) indicate the interaction or association between genes and phenotypic organ systems, with a denser connectivity representing a higher degree of association

Text mining of the figure suggests these Homo sapiens genes: HMOX1, PLAT, TRPV4, MMP1, SMAD3, GDNF, SLC2A1, SQSTM1, PLAU
